SMARCA2: innate immunity interactions
Curated in InnateDB. Organism: Homo sapiens.

- VDR, SMARCA2 and CEBPA form a complex at the CAMP promoter (physical association; CAMP DNA). chromatin immunoprecipitation assay, epithelial cell of lung, lung adenocarcinoma cell line, PMID 25078430